# FCTD
Organism: Homo sapiens

Receptors in cell-cell communication lists:
1. GRM1 (Metabotropic glutamate receptor 1): listed by Pavlicev 2017
2. GRM2 (Metabotropic glutamate receptor 2): listed by Pavlicev 2017
3. GRM3 (Metabotropic glutamate receptor 3): listed by Pavlicev 2017
4. GRM4 (Metabotropic glutamate receptor 4): listed by Pavlicev 2017
5. GRM5 (Metabotropic glutamate receptor 5): listed by Pavlicev 2017
6. GRM6 (Metabotropic glutamate receptor 6): listed by Pavlicev 2017
7. GRM7 (Metabotropic glutamate receptor 7): listed by Pavlicev 2017
8. GRM8 (Metabotropic glutamate receptor 8): listed by Pavlicev 2017